farnesyltrypamide A biosynthetic gene cluster (FunBGCs FBGC00712)

Organism: Talaromyces variabilis H1

Genes, in cluster order
- ftaC (WZI19542.1; 595 aa, +): major facilitator superfamily transporter FtaC
- ftaA (WZI19543.1; 2008 aa, -): nonribosomal peptide synthetase FtaA
- ftaB (WZI19544.1; 307 aa, +): UbiA-like prenyltransferase FtaB

References: PMID 38607994